Glyphosine
KEGG compound C19132

Properties
* Formula: C4H11NO8P2
* Exact mass: 262.9960
* Mol weight: 263.08

Classification
* Pesticides > Obsolete pesticides > Plant growth regulators > Growth inhibitors / retardants

Cross-references
* CAS: 2439-99-8
* PubChem: 124489804
* ChEBI: 63484
